Reaction: L-arginine:oxygen 2-oxidoreductase (decarboxylating)
KEGG reaction R00559

Equation
L-Arginine + Oxygen <=> 4-Guanidinobutanamide + CO2 + H2O

Compounds
- H2O (C00001, H2O)
- Oxygen (C00007, O2)
- CO2 (C00011, CO2)
- L-Arginine (C00062, C6H14N4O2)
- 4-Guanidinobutanamide (C03078, C5H12N4O)

Substrate-product pairs
- L-Arginine / 4-Guanidinobutanamide (RC00213)

Pathways
- Arginine and proline metabolism (map00330)
- Metabolic pathways (map01100)

Enzymes
- arginine 2-monooxygenase (EC 1.13.12.1)

Cross-references
- RHEA: 10551
